MNXR194131: reaction in the MetaNetX namespace

Reaction: UDP (MNXM1102128) + losartan-2-N-beta-D-glucuronide (MNXM127424) = UDP-alpha-D-glucuronate (MNXM1104890) + losartan (MNXM1108371)
Mass and charge balanced.

The same reaction in each source database:
- Rhea 63720: losartan + UDP-alpha-D-glucuronate = losartan-2-N-beta-D-glucuronide + UDP
